Physiology of the human and rodent Beta- and Alpha-cell
Glucose transporters in pancreatic islets. Constantin Berger, et al. Pflugers Arch. 2020;472(9):1249-1272. PMC7462922, F1

Physiology of the human and rodent β- and α-cell. a Insulin secretion from β-cells (blue) is triggered at high glucose concentrations. Glucose enters the cell mainly via GLUTs. The contribution of SGLT to glucose uptake in β-cells is not yet confirmed. Intracellularly, glucose is phosphorylated by the glucokinase and converted to pyruvate during glycolysis. Pyruvate enters the mitochondria where it is metabolized in the Krebs cycle, resulting in the generation of ATP. Elevation in the ATP/ADP ratio induces the closure of ATP-sensitive potassium channels (KATP) leading to the depolarization of the cell membrane. Opening of voltage-gated sodium channels (VGSC) causes a further depolarization by the influx of sodium ions (Na+) causing an influx of calcium ions (Ca2+) via voltage-gated calcium channels (VGGC). Elevation of the intracellular Ca2+-concentration [Ca2+]i triggers the exocytosis of insulin-filled vesicles by which insulin is released. Insulin secretion is mediated by the triggering pathway, which includes the rapid increase of [Ca2+]i resulting in a fast insulin response, as well as by the metabolic amplifying pathway that generates a second, continous release of insulin. Glucagon secretion from α-cells is less well understood. Of the several theories, which are currently discussed, one possible mechanism is illustrated in the displayed α-cell (yellow). According to this idea, α-cells share many features of the β-cells including uptake glucose via GLUTs and presumably SGLT1. Contrary to β-cells, KATPs are thought to close already at a low ATP/ADP ratio resulting in glucagon secretion, whereas a further increase of intracellular ATP induces the closure of VGSCs and VGGCs, thereby inhibiting glucagon release. Insulin and glucagon have opposing effects on peripheral cells and mediate signals for a reduction or rise of plasma glucose levels. b Analysis of glucose transport of human and rat β- and rat α-cells measured by the uptake of 3-O-Methyl-d-glucose (3-OMG). In the rat β-cell (left) glucose uptake via specific glucose carriers (orange) is faster than the subsequent glucose phosphorylation by glucokinase. The activation of the triggering pathway as well as the metabolic amplifying pathway results in a biphasic insulin secretion in response to a rapid increase of glucose concentrations. Human β-cells (middle) exhibit a different subset of glucose transporters (yellow) that presumably results in a slower glucose uptake and a smaller gap between glucose uptake and usage compared to rat β-cells. Glucose uptake rate in rat α-cells (right) is comparable to human β-cells and similarly mediated by a specific subset of glucose transporters (red). Glucose-stimulated glucagon secretion decreases at high glucose concentration
